One subsystem of Curated model of A. baumannii ATCC 19606 (BioModels MODEL2406250008), a genome-scale metabolic model of Acinetobacter baumannii ATCC 19606 = CIP 70.34 = JCM 6841: 2 reactions and 2 genes.

reaction | equation | compartment | EC | gene rule | PMID
L-Tyrosine ABC transporter | External L-Tyrosine [extracellular] + ATP [cytoplasm] -> L-Tyrosine [cytoplasm] + ADP [cytoplasm] + Orthophosphate [cytoplasm] | several | - | PROKKA_03277 and PROKKA_03274 | -
L-Threonine ABC transporter | External L-Threonine [extracellular] + ATP [cytoplasm] -> L-Threonine [cytoplasm] + ADP [cytoplasm] + Orthophosphate [cytoplasm] | several | - | PROKKA_03277 and PROKKA_03274 | -

Subsystem: TYR transport